Patisiran sodium (JAN)
KEGG drug D10794
Also called: Onpattro (TN)

Properties:
- Formula: C412H480N148O290P40.40Na
- Exact mass: 14297.2775
- Mol weight: 14303.58
- Type: Nucleotide RNA interference (RNAi) drug
- Sequence: (RNA 1) auggaauacu cuugguuact t (RNA 2) guaaccaaga guauuccaut t

Efficacy:
- Gene expression regulator, Prealbumin expression inhibitor

Diseases:
- Hereditary transthyretin-mediated amyloidosis

Targets:
- TTR (mRNA)

Pathways of the targets:
- Thyroid hormone synthesis (hsa04918)

Classification:
- Anatomical Therapeutic Chemical (ATC) classification > N NERVOUS SYSTEM > N07 OTHER NERVOUS SYSTEM DRUGS > N07X OTHER NERVOUS SYSTEM DRUGS > N07XX Other nervous system drugs > N07XX12 Patisiran
- USP drug classification > Genetic, Enzyme, or Protein Disorder: Replacement, Modifiers, Treatment > Patisiran
- Therapeutic category of drugs in Japan > 1  Agents affecting nervous system and sensory organs > 12  Agents affecting peripheral nervous system > 129  Miscellaneous > 1290  Miscellaneous
- Target-based classification of drugs > Transporters > Other transporters > Others > TTR
- New drug approvals in the USA [br08319.html] > New molecular entities and new therapeutic biological products
- New drug approvals in Europe [br08329.html] > European public assessment reports (EPAR) authorised medicine
- New drug approvals in Japan [br08318.html] > Drugs with new active ingredients
- New drug approvals in the USA, Europe and Japan [br08328.html] > Approval dates by FDA, EMA and PMDA

Comment:
- Treatment of hereditary ATTR amyloidosis
- Therapeutic category: 1290
- ATC code: N07XX12
- Chemical structure group: DG02955
- Product (DG02955): D10794<JP/US>

Cross-references:
- CAS: 1386913-72-9
- PubChem: 316933530
